MNXR171785: reaction in the MetaNetX namespace

Reaction: 2 hydrogencarbonate [side 1] + Zn(2+) [side 1] = 2 hydrogencarbonate [side 2] + Zn(2+) [side 2]
Mass and charge balanced. Transport between compartments.

The same reaction in each source database:
- Rhea 62252: Zn(2+)(out) + 2 hydrogencarbonate(out) = Zn(2+)(in) + 2 hydrogencarbonate(in)
